Type: complex
Organism: Homo sapiens

Curated causal relations that act on it:
Exon junction complex (complex: CASC3, EIF4A3, MAGOH, RBM8A) up-regulates the activity of [this complex] by binding.
  Evidence (PMID 18066079; in vitro): Nonsense-mediated mRNA decay (NMD) eliminates mRNAs containing a premature translation termination codon through the recruitment of the conserved NMD factors UPF1, UPF2 and UPF3. In humans, a dynamic assembly pathway allows UPF1 to join UPF2 and UPF3 recruited to the mRNA by the exon-junction complex (EJC).

UPF1 (Regulator of nonsense transcripts 1) is a component of [this complex].
  Evidence (PMID 17803942; Homo sapiens, HeLa cell): The three Up-frameshift (Upf) proteins, Upf1, Upf2, and Upf3 that together form the Upf complex, constitute the conserved core of NMD from yeast to humans. hUpf3b Forms Multiple Contacts with the EJC and Depends on hUpf2 for Complex Formation with hUpf1

UPF2 (Regulator of nonsense transcripts 2) is a component of [this complex].
  Evidence (PMID 17803942; Homo sapiens, HeLa cell): The three Up-frameshift (Upf) proteins, Upf1, Upf2, and Upf3 that together form the Upf complex, constitute the conserved core of NMD from yeast to humans. hUpf3b Forms Multiple Contacts with the EJC and Depends on hUpf2 for Complex Formation with hUpf1

UPF3B (Regulator of nonsense transcripts 3B) is a component of [this complex].
  Evidence (PMID 17803942; Homo sapiens, HeLa cell): The three Up-frameshift (Upf) proteins, Upf1, Upf2, and Upf3 that together form the Upf complex, constitute the conserved core of NMD from yeast to humans. hUpf3b Forms Multiple Contacts with the EJC and Depends on hUpf2 for Complex Formation with hUpf1

Regulated entity: Upf-EJC
Identifier: SIGNOR-C367
Members: UPF1, UPF3B, UPF2